MNXR161915: Phospholipid: diacylglycerol acyltransferase (16:0/20:5(5Z,8Z,11Z,14Z,17Z)/22:6(4Z,7Z,10Z,13Z,16Z,19Z))

Reaction: 1,2-Diacyl-sn-glycerol(16:0/20:5(5Z,8Z,11Z,14Z,17Z)) (MNXM1091517) + Phosphatidylethanolamine(14:0/22:6(4Z,7Z,10Z,13Z,16Z,19Z)) (MNXM1093844) = Triacylglycerol (16:0/20:5(5Z,8Z,11Z,14Z,17Z)/22:6(4Z,7Z,10Z,13Z,16Z,19Z)) (MNXM1094185) + 1-tetradecanoyl-sn-glycero-3-phosphoethanolamine (MNXM1369092)
Not balanced or not checked.
Compounds:
- 1,2-Diacyl-sn-glycerol(16:0/20:5(5Z,8Z,11Z,14Z,17Z)) (MNXM1091517; biggM:12dgr160205n3)
- Phosphatidylethanolamine(14:0/22:6(4Z,7Z,10Z,13Z,16Z,19Z)) (MNXM1093844; biggM:pe140226n3)
- Triacylglycerol (16:0/20:5(5Z,8Z,11Z,14Z,17Z)/22:6(4Z,7Z,10Z,13Z,16Z,19Z)) (MNXM1094185; biggM:tag160205n3226n3)
- 1-tetradecanoyl-sn-glycero-3-phosphoethanolamine (MNXM1369092; chebi:84299), C19H40NO7P, charge 0, SMILES CCCCCCCCCCCCCC(=O)OC[C@@H](O)COP(=O)([O-])OCC[NH3+]

The same reaction in each source database:
- BiGG PLDAGAT_PALM_EPA_DHA_PE_9_c (Phospholipid: diacylglycerol acyltransferase (16:0/20:5(5Z,8Z,11Z,14Z,17Z)/22:6(4Z,7Z,10Z,13Z,16Z,19Z))): 1-Acyl-sn-glycero-3-phosphoethanolamine (n-C14:0) + Triacylglycerol (16:0/20:5(5Z,8Z,11Z,14Z,17Z)/22:6(4Z,7Z,10Z,13Z,16Z,19Z)) = 1,2-Diacyl-sn-glycerol(16:0/20:5(5Z,8Z,11Z,14Z,17Z)) + Phosphatidylethanolamine(14:0/22:6(4Z,7Z,10Z,13Z,16Z,19Z))
